References for The Calcium Transporter A (CaTA) Family (formerly the Testis-Enhanced Gene Transfer (TEGT) Family) (TC 1.A.14)
============================================================

Bultynck G., Kiviluoto S., Henke N., Ivanova H., Schneider L., Rybalchenko V., Luyten T., Nuyts K., De Borggraeve W., Bezprozvanny I., Parys JB., De Smedt H., Missiaen L. and Methner A. (2012). The C terminus of Bax inhibitor-1 forms a Ca2+-permeable channel pore. J Biol Chem. 287(4):2544-57.
Büttner, S., D. Ruli, F.N. Vögtle, L. Galluzzi, B. Moitzi, T. Eisenberg, O. Kepp, L. Habernig, D. Carmona-Gutierrez, P. Rockenfeller, P. Laun, M. Breitenbach, C. Khoury, K.U. Fröhlich, G. Rechberger, C. Meisinger, G. Kroemer, and F. Madeo. (2011). A yeast BH3-only protein mediates the mitochondrial pathway of apoptosis. EMBO. J. 30: 2779-2792.
Carrara G., Saraiva N., Parsons M., Byrne B., Prole DL., Taylor CW. and Smith GL. (2015). Golgi anti-apoptotic proteins are highly conserved ion channels that affect apoptosis and cell migration. J Biol Chem. 290(18):11785-801.
Carrara, G., M. Parsons, N. Saraiva, and G.L. Smith. (2017). Golgi anti-apoptotic protein: a tale of camels, calcium, channels and cancer. Open Biol 7:.
Chang, Y., R. Bruni, B. Kloss, Z. Assur, E. Kloppmann, B. Rost, W.A. Hendrickson, and Q. Liu. (2014). Structural basis for a pH-sensitive calcium leak across membranes. Science 344: 1131-1135.
Chen, K., X. Li, G. Song, T. Zhou, Y. Long, Q. Li, S. Zhong, and Z. Cui. (2019). Deficiency in the membrane protein Tmbim3a/Grinaa initiates cold-induced ER stress and cell death by activating an intrinsic apoptotic pathway in zebrafish. J. Biol. Chem. 294: 11445-11457.
Deng, K.Q., G.N. Zhao, Z. Wang, J. Fang, Z. Jiang, J. Gong, F.J. Yan, X.Y. Zhu, P. Zhang, Z.G. She, and H. Li. (2018). Targeting Transmembrane BAX Inhibitor Motif Containing 1 Alleviates Pathological Cardiac Hypertrophy. Circulation 137: 1486-1504.
Esteva-Font, C., X. Zheng, C.F. Rudolphi, T.P.K. Hansen, E.J. Hoorn, and R.A. Fenton. (2025). Deletion of the prostaglandin EP4 receptor in the kidney tubule of mature mice alters kidney water handling only in males. Am. J. Physiol. Renal Physiol 328: F800-F814.
Fernández, M., M.F. Segura, C. Solé, A. Colino, J.X. Comella, and V. Ceña. (2007). Lifeguard/neuronal membrane protein 35 regulates Fas ligand-mediated apoptosis in neurons via microdomain recruitment. J Neurochem 103: 190-203.
Gamboa-Tuz, S.D., A. Pereira-Santana, T. Zhao, M.E. Schranz, E. Castano, and L.C. Rodriguez-Zapata. (2018). New insights into the phylogeny of the TMBIM superfamily across the tree of life: Comparative genomics and synteny networks reveal independent evolution of the BI and LFG families in plants. Mol Phylogenet Evol 126: 266-278.
Guo, G., M. Xu, Y. Chang, T. Luyten, B. Seitaj, W. Liu, P. Zhu, G. Bultynck, L. Shi, M. Quick, and Q. Liu. (2019). Ion and pH Sensitivity of a TMBIM Ca Channel. Structure. [Epub: Ahead of Print]
Hearn, J.I., M. Alhilali, M. Kim, M.L. Kalev-Zylinska, and R.C. Poulsen. (2023). N-methyl-D-aspartate receptor regulates the circadian clock in megakaryocytic cells and impacts cell proliferation through BMAL1. Platelets 34: 2206918.
Hong, C.J., J. Yeon, B.K. Yeo, H. Woo, H.K. An, W. Heo, K. Kim, and S.W. Yu. (2020). Fas-apoptotic inhibitory molecule 2 localizes to the lysosome and facilitates autophagosome-lysosome fusion through the LC3 interaction region motif-dependent interaction with LC3. FASEB J. 34: 161-179.
Jin, L., M. Miyazaki, S. Mizuno, M. Takigawa, T. Hirose, K. Nishimura, T. Toida, K. Williams, K. Kashiwagi, and K. Igarashi. (2008). The pore region of N-methyl-D-aspartate receptors differentially influences stimulation and block by spermine. J Pharmacol Exp Ther 327: 68-77.
Kim, H.K., G.H. Lee, K.R. Bhattarai, M.S. Lee, S.H. Back, H.R. Kim, and H.J. Chae. (2020). TMBIM6 (transmembrane BAX inhibitor motif containing 6) enhances autophagy through regulation of lysosomal calcium. Autophagy 1-18. [Epub: Ahead of Print]
Kota K., Kuzhikandathil EV., Afrasiabi M., Lacy B., Kontoyianni M., Crider AM. and Song D. (2015). Identification of key residues involved in the activation and signaling properties of dopamine D3 receptor. Pharmacol Res. 99:174-184.
Lan, Y.J., C.C. Cheng, S.C. Chu, and Y.W. Chiang. (2023). A gating mechanism of the BsYetJ calcium channel revealed in an endoplasmic reticulum lipid environment. Biochim. Biophys. Acta. Biomembr 1865: 184153. [Epub: Ahead of Print]
Li, C.C., T.Y. Kao, C.C. Cheng, and Y.W. Chiang. (2020). Structure and regulation of the BsYetJ calcium channel in lipid nanodiscs. Proc. Natl. Acad. Sci. USA 117: 30126-30134.
Liu, Q. (2017). TMBIM-mediated Ca2+ homeostasis and cell death. Biochim. Biophys. Acta. [Epub: Ahead of Print]
Luganini, A., G. Di Nardo, L. Munaron, G. Gilardi, A. Fiorio Pla, and G. Gribaudo. (2018). Human cytomegalovirus US21 protein is a viroporin that modulates calcium homeostasis and protects cells against apoptosis. Proc. Natl. Acad. Sci. USA 115: E12370-E12377.
Luganini, A., V. Serra, G. Scarpellino, S.M. Bhat, L. Munaron, A. Fiorio Pla, and G. Gribaudo. (2023). The US21 viroporin of human cytomegalovirus stimulates cell migration and adhesion. mBio 14: e0074923.
M''Angale, P.G. and B.E. Staveley. (2016). Knockdown of the putative Lifeguard homologue CG3814 in neurons of Drosophila melanogaster. Genet Mol Res 15:.
Mallmann, R.T., L. Moravcikova, K. Ondacova, L. Lacinova, and N. Klugbauer. (2019). Grina/TMBIM3 modulates voltage-gated Ca2.2 Ca channels in a G-protein-like manner. Cell Calcium 80: 71-78. [Epub: Ahead of Print]
Mukherjee, A., Y. Huang, J. Elgeti, S. Oh, A.R. Neliat, J. Schüttler, N.C. Benites, X. Liu, M. Barboiu, H. Stocker, M.W. Kirschner, and M. Basan. (2023). Membrane potential mediates an ancient mechano-transduction mechanism for multi-cellular homeostasis. bioRxiv.
Philippaert, K., M. Roden, D. Lisak, D. Bueno, T. Jelenik, K. Radyushkin, T. Schacht, M. Mesuere, V. Wüllner, A.K. Herrmann, J. Baumgart, R. Vennekens, and A. Methner. (2020). Bax inhibitor-1 deficiency leads to obesity by increasing Ca-dependent insulin secretion. J Mol Med (Berl). [Epub: Ahead of Print]
Pihán, P., F. Lisbona, J. Borgonovo, S. Edwards-Jorquera, P. Nunes-Hasler, K. Castillo, O. Kepp, H. Urra, S. Saarnio, H. Vihinen, A. Carreras-Sureda, S. Forveille, A. Sauvat, D. De Giorgis, A. Pupo, D.A. Rodríguez, G. Quarato, A. Sagredo, F. Lourido, A. Letai, R. Latorre, G. Kroemer, N. Demaurex, E. Jokitalo, M.L. Concha, &.#.1.9.3.;. Glavic, D.R. Green, and C. Hetz. (2021). Control of lysosomal-mediated cell death by the pH-dependent calcium channel RECS1. Sci Adv 7: eabe5469.
Rice, S.J., M. Tselepi, A.K. Sorial, G. Aubourg, C. Shepherd, D. Almarza, A.J. Skelton, I. Pangou, D. Deehan, L.N. Reynard, and J. Loughlin. (2019). Prioritization of PLEC and GRINA as Osteoarthritis Risk Genes Through the Identification and Characterization of Novel Methylation Quantitative Trait Loci. Arthritis Rheumatol 71: 1285-1296.
Somia, N.V., M.J. Schmitt, D.E. Vetter, D. Van Antwerp, S.F. Heinemann, and I.M. Verma. (1999). LFG: an anti-apoptotic gene that provides protection from Fas-mediated cell death. Proc. Natl. Acad. Sci. USA 96: 12667-12672.
Swain, L.L., C. Mishra, S.S. Sahoo, G. Nayak, S.K. Pradhan, S.R. Mishra, and M. Dige. (2020). An in vivo and in silico analysis of novel variation in TMBIM6 gene affecting cardiopulmonary traits of Indian goats. J Therm Biol 88: 102491.
van Stelten, J., F. Silva, D. Belin, and T.J. Silhavy. (2009). Effects of antibiotics and a proto-oncogene homolog on destruction of protein translocator SecY. Science 325: 753-756.
Xu, D.H., Q. Li, H. Hu, B. Ni, X. Liu, C. Huang, Z.Z. Zhang, and G. Zhao. (2018). Transmembrane protein GRINA modulates aerobic glycolysis and promotes tumor progression in gastric cancer. J Exp Clin Cancer Res 37: 308.
Yamagami, A., C. Saito, M. Nakazawa, S. Fujioka, T. Uemura, M. Matsui, M. Sakuta, K. Shinozaki, H. Osada, A. Nakano, T. Asami, and T. Nakano. (2017). Evolutionarily conserved BIL4 suppresses the degradation of brassinosteroid receptor BRI1 and regulates cell elongation. Sci Rep 7: 5739.
Zhang, G., F. Zhong, L. Chen, P. Qin, J. Li, F. Zhi, L. Tian, D. Zhou, P. Lin, H. Chen, K. Tang, W. Liu, Y. Jin, and A. Wang. (2021). Integrated Proteomic and Transcriptomic Analyses Reveal the Roles of Homolog of BAX Inhibitor 1 in Cell Division and Membrane Homeostasis of S2. Front Microbiol 12: 632095.
Zhang, L., S. Buhr, A. Voigt, and A. Methner. (2021). The Evolutionary Conserved Transmembrane BAX Inhibitor Motif (TMBIM) Containing Protein Family Members 5 and 6 Are Essential for the Development and Survival of. Front Cell Dev Biol 9: 666484.
Zhao, G.N., P. Zhang, J. Gong, X.J. Zhang, P.X. Wang, M. Yin, Z. Jiang, L.J. Shen, Y.X. Ji, J. Tong, Y. Wang, Q.F. Wei, Y. Wang, X.Y. Zhu, X. Zhang, J. Fang, Q. Xie, Z.G. She, Z. Wang, Z. Huang, and H. Li. (2017). Tmbim1 is a multivesicular body regulator that protects against non-alcoholic fatty liver disease in mice and monkeys by targeting the lysosomal degradation of Tlr4. Nat. Med. 23: 742-752.
Zhou, H., Z. Dai, J. Li, J. Wang, H. Zhu, X. Chang, and Y. Wang. (2023). TMBIM6 prevents VDAC1 multimerization and improves mitochondrial quality control to reduce sepsis-related myocardial injury. Metabolism 140: 155383. [Epub: Ahead of Print]